MNXR206445: reaction in the MetaNetX namespace

Reaction: CO2 (MNXM13) + 1,2-didodecanoyl-sn-glycero-3-phosphoethanolamine (MNXM733471) = phosphatidylserine (didodecanoyl, n-C12:0) (MNXM1564080)
Not balanced or not checked.

The same reaction in each source database:
- VMH PSD120: h + phosphatidylserine (didodecanoyl, n-C12:0) => Carbon dioxide + phosphatidylethanolamine (didodecanoyl, n-C12:0)
